Pathway figure: Heat map of metabolite changes in the laminae of oilseed rape leaves during senescence
Paper: Metabolomics of laminae and midvein during leaf senescence and source–sink metabolite management in Brassica napus L. leaves. Gilles Clément, et al. J Exp Bot. 2018 Feb 6;69(4):891-903. PMC5853214, Fig. 2
Text mining of the figure suggests these Homo sapiens genes: ARID4B

Caption: Heat map of metabolite changes in the laminae of oilseed rape leaves during senescence. Leaf laminae were harvested from plants grown under low (LN) or high (HN) nitrate conditions. Metabolite concentrations were determined as the peak area in GC-MS analyses normalized to sample fresh weight. Log2 of the ratios of the metabolite concentrations to their value in the youngest leaf of the high nitrate treatment (HNL15) are presented on a metabolic pathway representation by shades of red or blue colours according to the scale bar. The stage of senescence of each leaf rank is indicated by shades of colours from yellow (more senescent old leaf) to green (less senescent young leaf) according to the scale bar. Data represent mean values of four biological replicates for each leaf rank and time point. L3 to L11 or L15, laminae of leaf ranks from the oldest (L3) to the youngest L11 and L15 for LN- and HN-grown plants, respectively.
